Reaction: H+ + NADPH + Nitrofurantoin <-> NADP+ + Reduced nitrofurantoin (SABIO-RK)

Escherichia coli: With NAD or NADP as acceptor (EC 1.7.1), nfsB (P38489). Source: Structural and mechanistic studies of Escherichia coli nitroreductase with the antibiotic nitrofurazone. Reversed binding orientations in different redox states of the enzyme (PMID 15684426).
  NADPH + Nitrofurantoin + H+ => Reduced nitrofurantoin + NADP+; cofactor Riboflavin-5-phosphate; rate law Michaelis-Menten; recombinant; 25 °C; concentration(NADPH) 0 to 6e-05 M, kcat 11.7 ± 0.3 s^-1, Km(NADPH) 8e-06 ± 1e-06 M, concentration(Nitrofurantoin) 0.00075 M
  Nitrofurantoin + H+ + NADPH => Reduced nitrofurantoin + NADP+; cofactor Riboflavin-5-phosphate; rate law Michaelis-Menten; recombinant; 25 °C; concentration(NADPH) 6e-05 M, concentration(Nitrofurantoin) 0 to 0.00075 M, kcat 10.7 ± 0.4 s^-1, Km(Nitrofurantoin) 0.00016 ± 8e-06 M